Causal activity model. Organism: Mus musculus.

1. activity of Guca2b [mutant phenotype: PMID 24898144]
   part of: response to glucose [PMID 24898144]

2. activity of Guca2b [mutant phenotype: PMID 24898144]
   part of: multicellular organism growth [PMID 24898144]

3. activity of Guca2b [mutant phenotype: PMID 24898144]
   part of: adipose tissue development [PMID 24898144]

4. activity of Guca2b [mutant phenotype: PMID 24898144]
   part of: glucose homeostasis [PMID 24898144]

5. activity of Guca2b [mutant phenotype: PMID 24898144]
   part of: energy homeostasis [PMID 24898144]

6. activity of Guca2b [mutant phenotype: PMID 24898144]
   part of: reduction of food intake in response to dietary excess [PMID 24898144]
Other statements:
- Gucy2c (located in hypothalamus) [direct assay: PMID 24898144]

Gene products: Guca2b, Gucy2c

Model: PMID:24898144 Guca2b mouse